hypaconitine
Canis lupus familiaris, Comparative Toxicogenomics Database, MeSH C058309

Interactions in context:
- ABCB1 protein results in increased transport of hypaconitine (PMID 23200901)
- [3-(6-isobutyl-9-methoxy-1,4-dioxo-1,2,3,4,6,7,12,12a-octahydropyrazino(1',2'-1,6)pyrido(3,4-b)indol-3-yl)propionic acid tert-butyl ester results in decreased activity of ABCG2 protein] which results in decreased transport of hypaconitine (PMID 23200901)
